Arginine and proline metabolism in Saccharomyces cerevisiae S288C
Subsystem of Dikicioglu2018 - Genome-scale metabolic model of Saccharomyces cerevisiae including comprehensive iron metabolism network (BioModels MODEL1709260000), a genome-scale metabolic model of Saccharomyces cerevisiae S288C. It holds 16 reactions and 15 genes.
The model assigns no subsystems; reactions are grouped by the KEGG pathway of their KEGG reaction, so a group may be only a fragment of its pathway.

1. adenosylmethionine decarboxylase
   H+ + S-adenosyl-L-methionine => CO2 + S-adenosylmethioninamine  (cytoplasm)
   Genes: SPE2 [YOL052C]
   Evidence: PMID 3087344
   KEGG R00178

2. spermidine synthase
   putrescine + S-adenosylmethioninamine => 5'-S-methyl-5'-thioadenosine + H+ + spermidine  (cytoplasm)
   Genes: SPE3 [YPR069C]
   KEGG R01920

3. spermine synthase
   S-adenosylmethioninamine + spermidine => 5'-S-methyl-5'-thioadenosine + H+ + spermine  (cytoplasm)
   Genes: SPE4 [YLR146C]
   KEGG R02869

4. Aminobutyraldehyde dehydrogenase
   4-aminobutanal + H2O + NAD => gamma-aminobutyrate + 2 H+ + NADH  (mitochondrion)
   Genes: ALD4 [YOR374W]
   KEGG R02549

5. argininosuccinate synthase
   ATP + L-aspartate + L-citrulline <=> (N(omega)-L-arginino)succinic acid + AMP + diphosphate + H+  (cytoplasm)
   Genes: ARG1 [YOL058W]
   Evidence: PMID 35347
   KEGG R01954

6. argininosuccinate lyase
   (N(omega)-L-arginino)succinic acid <=> fumarate + L-arginine  (cytoplasm)
   Genes: ARG4 [YHR018C]
   KEGG R01086

7. glutamate 5-kinase
   ATP + L-glutamate => ADP + L-gamma-glutamyl phosphate  (cytoplasm)
   Genes: PRO1 [YDR300C]
   KEGG R00239

8. glutamate-5-semialdehyde dehydrogenase
   H+ + L-gamma-glutamyl phosphate + NADPH => L-glutamic 5-semialdehyde + NADP(+) + phosphate  (cytoplasm)
   Genes: PRO2 [YOR323C]
   KEGG R03313

9. L-1-pyrroline-3-hydroxy-5-carboxylate dehydrogenase
   1-pyrroline-3-hydroxy-5-carboxylic acid + 2 H2O + NAD <=> erythro-4-hydroxy-L-glutamic acid + H+ + NADH  (mitochondrion)
   Genes: PUT2 [YHR037W]
   KEGG R04444

10. L-4-hydroxyglutamate semialdehyde dehydrogenase
   H2O + L-4-hydroxyglutamic semialdehyde + NAD <=> erythro-4-hydroxy-L-glutamic acid + 2 H+ + NADH  (mitochondrion)
   Genes: PUT2 [YHR037W]
   KEGG R05051

11. L-hydroxyproline reductase (NADP)
   1-pyrroline-3-hydroxy-5-carboxylic acid + 2 H+ + NADPH => NADP(+) + L-proline  (cytoplasm)
   Genes: PRO3 [YER023W]
   KEGG R03293

12. urea carboxylase
   ATP + bicarbonate + urea => ADP + H+ + phosphate + urea-1-carboxylic acid  (cytoplasm)
   Genes: DUR12 [YBR208C]
   KEGG R00774

13. acetylglutamate kinase
   ATP + N-acetyl-L-glutamate => ADP + N-acetyl-L-gamma-glutamyl phosphate  (mitochondrion)
   Genes: ARG56 [YER069W]
   KEGG R02649

14. N-acetyl-g-glutamyl-phosphate reductase
   H+ + N-acetyl-L-gamma-glutamyl phosphate + NADPH => 2-acetamido-5-oxopentanoate + NADP(+) + phosphate  (mitochondrion)
   Genes: ARG56 [YER069W]
   KEGG R03443

15. acteylornithine transaminase
   2-acetamido-5-oxopentanoate + L-glutamate => 2-oxoglutarate + N(2)-acetyl-L-ornithine  (mitochondrion)
   Genes: ARG8 [YOL140W]
   KEGG R02283

16. N-acteylglutamate synthase
   acetyl-CoA + L-glutamate + 1e-17 Fe4S4 for other holoproteins => CoA + H+ + N-acetyl-L-glutamate + 1e-17 Fe4S4 for other holoproteins  (mitochondrion)
   Genes: ARG2 [YJL071W] or ARG7 [YMR062C]
   KEGG R00259

Genes: ARG56, ARG8, SPE2, ALD4, ARG4, ARG1, PRO1, PRO2, PUT2, PRO3, ARG2, ARG7, SPE3, SPE4, DUR12